plaua (ZFIN:ZDB-GENE-090313-278)
GO-CAM causal activity model. Organism: Danio rerio.

Annotated activities:
- plaua acts causally upstream of or within plasminogen activation [direct assay: PMID 22733817]